Type: synthetic organic

Targets:
1. M1 receptor [Chrm1] (agonist, partial agonist; pKi 5.1; rat; PMID 2537406)
2. M1 receptor [CHRM1] (agonist, partial agonist; pKi 4.8-5.2; human; PMID 7620715)
3. M2 receptor [Chrm2] (agonist, partial agonist; pKi 4.7-6.0; rat; PMID 7680092)
4. M3 receptor [CHRM3] (agonist, partial agonist; pKi 5.0-5.3; human; PMID 7620715)
5. M4 receptor [CHRM4] (agonist, partial agonist; pKi 5.6-6.7; human; PMID 7680092)
6. M5 receptor [CHRM5] (agonist, partial agonist; pKi 4.9; human; PMID 7620715)

Ligand: McN-A-343